# psilocybin synthase
EC 2.1.1.345
Class: Transferases > Transferring one-carbon groups > Methyltransferases
Systematic name: S-adenosyl-L-methionine:4-hydroxytryptamine-4-phosphate N,N-dimethyltransferase
Also called: PsiM

[Reaction]
- 2 S-adenosyl-L-methionine + 4-hydroxytryptamine 4-phosphate = 2 S-adenosyl-L-homocysteine + psilocybin (overall reaction)
- (1a) S-adenosyl-L-methionine + 4-hydroxytryptamine 4-phosphate = S-adenosyl-L-homocysteine + 4-hydroxy-N-methyltryptamine 4-phosphate
- (1b) S-adenosyl-L-methionine + 4-hydroxy-N-methyltryptamine 4-phosphate = S-adenosyl-L-homocysteine + psilocybin

[Reactions in KEGG]
- 2 S-Adenosyl-L-methionine + Norbaeocystin <=> 2 S-Adenosyl-L-homocysteine + Psilocybin (R11934)
- S-Adenosyl-L-methionine + Norbaeocystin <=> S-Adenosyl-L-homocysteine + Baeocystin (R11935)
- S-Adenosyl-L-methionine + Baeocystin <=> S-Adenosyl-L-homocysteine + Psilocybin (R11936)

[Substrates]
- S-adenosyl-L-methionine; 4-hydroxytryptamine 4-phosphate; 4-hydroxy-N-methyltryptamine 4-phosphate

[Products]
- S-adenosyl-L-homocysteine; psilocybin; 4-hydroxy-N-methyltryptamine 4-phosphate

[Pathways]
- Indole alkaloid biosynthesis (map00901)
- Metabolic pathways (map01100)
- Biosynthesis of secondary metabolites (map01110)

[Comment]
- Isolated from the fungus Psilocybe cubensis. The product, psilocybin, is a psychoactive compound.

[Orthologs]
- psilocybin synthase (PSIM, K22436)

[History]
- EC 2.1.1.345 created 2017

[References]
- Fricke J et al. Enzymatic Synthesis of Psilocybin. Angew Chem Int Ed Engl 56:12352-12355 (2017) PMID:28763571
